1-bromo-2,5-bis(4-hydroxystyryl)benzene
Mus musculus, Comparative Toxicogenomics Database, MeSH C507418

Interactions in context:
- 1-bromo-2,5-bis(4-hydroxystyryl)benzene inhibits the reaction [tabun results in decreased activity of ACHE protein] (PMID 29772260)

Effects on cell and tissue processes:
- 1-bromo-2,5-bis(4-hydroxystyryl)benzene results in increased positive regulation of retinoic acid receptor signaling pathway, in Embryo, Mammalian, Fibroblasts, Cell Line (PMID 26820057)
